Organism: Synechococcus sp. (strain JA-2-3B'a(2-13)) (Cyanobacteria bacterium Yellowstone B-Prime)

Member: tRNA (guanine-N(7)-)-methyltransferase, gene trmB (CYB_2166), UniProt Q2JJQ0, EC 2.1.1.33
  guanosine(46) in tRNA + S-adenosyl-L-methionine = N(7)-methylguanosine(46) in tRNA + S-adenosyl-L-homocysteine [RHEA:42708]
  Function: Catalyzes the formation of N(7)-methylguanine at position 46 (m7G46) in tRNA.
  Evidence for the pathway: by sequence model

Pathway: N(7)-methylguanine-tRNA biosynthesis (trna modification) in Synechococcus sp. (strain JA-2-3B'a(2-13)) (Cyanobacteria bacterium Yellowstone B-Prime).
